momordin II (Oleanolic Acid)
Homo sapiens, Comparative Toxicogenomics Database, MeSH C470272

Momordin II (Oleanolic Acid) results in decreased activity of protein:
- REN (PMID 20460744)
